remogliflozin etabonate
Oryctolagus cuniculus, Comparative Toxicogenomics Database, MeSH C532127

Effects on cell and tissue processes:
- remogliflozin etabonate results in increased cAMP-mediated signaling, in Femoral Artery (PMID 39788209)
- remogliflozin etabonate results in increased negative regulation of blood pressure, in Femoral Artery (PMID 39788209)
- remogliflozin etabonate results in increased positive regulation of protein kinase A signaling, in Femoral Artery (PMID 39788209)
- 1H-(1,2,4)oxadiazolo(4,3-a)quinoxalin-1-one inhibits the reaction [remogliflozin etabonate results in increased vasodilation], in Femoral Artery (PMID 39788209)
- (2-isopropyl-5-methylcyclohexyl) diphenylphosphine oxide inhibits the reaction [remogliflozin etabonate results in increased vasodilation], in Femoral Artery (PMID 39788209)
- 4-Aminopyridine inhibits the reaction [remogliflozin etabonate results in increased vasodilation], in Femoral Artery (PMID 39788209)
- cyclopiazonic acid inhibits the reaction [remogliflozin etabonate results in increased vasodilation], in Femoral Artery (PMID 39788209)
- KCNA5 protein promotes the reaction [remogliflozin etabonate results in increased vasodilation], in Femoral Artery (PMID 39788209)
- KT 5823 inhibits the reaction [remogliflozin etabonate results in increased vasodilation], in Femoral Artery (PMID 39788209)
- remogliflozin etabonate results in increased vasodilation, in Femoral Artery (PMID 39788209)
- [remogliflozin etabonate results in increased voltage-gated potassium channel activity] which results in increased vasodilation, in Femoral Artery (PMID 39788209)
- SERCA protein promotes the reaction [remogliflozin etabonate results in increased vasodilation], in Femoral Artery (PMID 39788209)
- Thapsigargin inhibits the reaction [remogliflozin etabonate results in increased vasodilation], in Femoral Artery (PMID 39788209)
- remogliflozin etabonate results in increased voltage-gated potassium channel activity, in Femoral Artery (PMID 39788209)
